scube2 (ZFIN:ZDB-GENE-050302-80)
GO-CAM causal activity model. Organism: Danio rerio.

Annotated activities:
- scube2 acts causally upstream of or within muscle organ development [mutant phenotype: PMID 15660164]
- scube2 acts causally upstream of or within smoothened signaling pathway [genetic interaction, mutant phenotype: PMID 15660164, PMID 16626681, PMID 22609552]
- scube2 acts causally upstream of or within negative regulation of BMP signaling pathway [genetic interaction: PMID 15753045]
- scube2 acts causally upstream of or within muscle cell development [genetic interaction: PMID 22609552, PMID 24131633]
- scube2 acts causally upstream of or within somitogenesis [mutant phenotype: PMID 16626681]
- scube2 acts causally upstream of or within blood circulation [mutant phenotype: PMID 9007249]
- scube2 acts causally upstream of or within striated muscle cell differentiation [mutant phenotype: PMID 16626681]
- scube2 acts causally upstream of or within muscle cell fate specification [mutant phenotype: PMID 10642786]
Other statements:
- scube2 (located in cell surface) [direct assay: PMID 15753045]
- scube2 (located in external side of plasma membrane) [sequence similarity: PMID 15660164]
- scube2 (located in extracellular region) [direct assay: PMID 16626681]
- scube2 (located in extracellular region) [sequence similarity: PMID 15660164]
- scube2 (located in secretory granule) [direct assay: PMID 15753045]